Bhmt2 (MGI:MGI:1891379)
Organism: Mus musculus
Type: Gene Ontology causal activity model

Annotated activities:
- Bhmt2 has S-adenosylmethionine-homocysteine S-methyltransferase activity [PMID 11087663]
- Bhmt2 acts causally upstream of or within L-methionine biosynthetic process [PMID 11087663]